3-hydroxypropionate dehydrogenase
Rhea reaction RHEA:13357

Enzyme classification: EC 1.1.1.59, 3-hydroxypropionate dehydrogenase
Equation: 3-hydroxypropanoate + NAD(+) = 3-oxopropanoate + NADH + H(+)
Left side:
- 3-hydroxypropanoate [3-hydroxypropionate]: CHEBI:16510; formula C3H5O3, charge -1; SMILES O=C([O-])CCO
- NAD(+) [NAD(1−)]: CHEBI:57540; formula C21H26N7O14P2, charge -1; SMILES NC(=O)c1ccc[n+]([C@@H]2O[C@H](COP(=O)([O-])OP(=O)([O-])OC[C@H]3O[C@@H](n4cnc5c(N)ncnc54)[C@H](O)[C@@H]3O)[C@@H](O)[C@H]2O)c1
Right side:
- 3-oxopropanoate: CHEBI:33190; formula C3H3O3, charge -1; SMILES O=CCC(=O)[O-]
- NADH [NADH(2−)]: CHEBI:57945; formula C21H27N7O14P2, charge -2; SMILES NC(=O)C1=CN([C@@H]2O[C@H](COP(=O)([O-])OP(=O)([O-])OC[C@H]3O[C@@H](n4cnc5c(N)ncnc54)[C@H](O)[C@@H]3O)[C@@H](O)[C@H]2O)C=CC1
- H(+) [hydron]: CHEBI:15378; formula H, charge 1; SMILES [H+]
Reaction SMILES (left to right): O=C([O-])CCO.NC(=O)C1=CC=C[N+]([C@@H]2O[C@H](COP(=O)([O-])OP(=O)([O-])OC[C@H]3O[C@@H](N4C=NC5=C4N=CN=C5N)[C@H](O)[C@@H]3O)[C@@H](O)[C@H]2O)=C1>>[H]C(=O)CC(=O)[O-].NC(=O)C1=CN([C@@H]2O[C@H](COP(=O)([O-])OP(=O)([O-])OC[C@H]3O[C@@H](N4C=NC5=C4N=CN=C5N)[C@H](O)[C@@H]3O)[C@@H](O)[C@H]2O)C=CC1.[H+]
Status: approved, chemically balanced.
Gene Ontology function: GO:0047565 3-hydroxypropionate dehydrogenase (NAD+) activity
Cross-references: MetaCyc 3-HYDROXYPROPIONATE-DEHYDROGENASE-RXN; KEGG R01608

Literature: PMID:13672942
